# SCRIB (scribble planar cell polarity protein)

Organism: Homo sapiens
Source: PhosphoSitePlus regulatory sites

Modified sites with a known effect (2):
- S1378 phosphorylation: EGPPKRVsLVGADDL | function: intracellular localization | process: cell motility, induced; cell adhesion, induced | PMID 33583073
- S1508 phosphorylation: WRAARMKsLEQDALR | function: intracellular localization | process: cell motility, induced; cell adhesion, induced | PMID 33583073

Protein type: Cell adhesion; Motility/polarity/chemotaxis
UniProt: Q14160-1
